hsa-miR-4255
Homo sapiens, miRTarBase

Content: experimentally tested microRNA to target interactions; genes are those of the organism named

Weak evidence from HITS-CLIP, PMID 19536157 (2):
- CARHSP1 (calcium regulated heat stable protein 1)
- PSME4 (proteasome activator subunit 4)

Weak evidence from HITS-CLIP, PMID 23313552 (3):
- CPS1 (carbamoyl-phosphate synthase 1)
- POTED (POTE ankyrin domain family member D)
- ZNF682 (zinc finger protein 682)

Weak evidence from HITS-CLIP, PMID 23824327 (6):
SPPL3, WDFY2, SECISBP2, ARFGEF3, NNT, AKIRIN1

Weak evidence from HITS-CLIP, PMID 28735896 (1):
- STON2 (stonin 2)

Weak evidence from PAR-CLIP, PMID 20371350 (17):
OTUD4, RBM41, GDNF, ASB1, CEBPB, ARF1, LRRC58, LINC00598, KBTBD2, USP9Y, KIAA1191, SLC71A1, ZNF322P1, YTHDF3, GRPEL2, ENTR1, LCOR

Weak evidence from PAR-CLIP, PMID 21572407 (10):
- CBY1 (chibby 1, beta catenin antagonist)
- CLTA (clathrin light chain A)
- CNN3 (calponin 3)
- FICD (FIC domain protein adenylyltransferase)
- H3-5 (H3.5 histone)
- LAMC1 (laminin subunit gamma 1)
- SLC17A5 (solute carrier family 17 member 5)
- SLC7A2 (solute carrier family 7 member 2)
- SOCS5 (suppressor of cytokine signaling 5)
- TRIM37 (tripartite motif containing 37)

Weak evidence from PAR-CLIP, PMID 22012620 (3):
- RAB30 (RAB30, member RAS oncogene family)
- CSGALNACT1 (chondroitin sulfate N-acetylgalactosaminyltransferase 1)
- PLGRKT (plasminogen receptor with a C-terminal lysine)

Weak evidence from PAR-CLIP, PMID 22100165 (10):
- SERPINA4 (serpin family A member 4)
- ZNF555 (zinc finger protein 555)
- PSTK (phosphoseryl-tRNA kinase)
- NBPF3 (NBPF member 3)
- POLI (DNA polymerase iota)
- HSBP1 (heat shock factor binding protein 1)
- SLC25A13 (solute carrier family 25 member 13)
- CDC14B (cell division cycle 14B)
- RGS5 (regulator of G protein signaling 5)
- TRIM13 (tripartite motif containing 13)

Weak evidence from PAR-CLIP, PMID 22291592 (1):
- TOR1AIP2 (torsin 1A interacting protein 2)

Weak evidence from PAR-CLIP, PMID 23446348 (5):
- CTNNB1 (catenin beta 1)
- KIF14 (kinesin family member 14)
- KLHL15 (kelch like family member 15)
- MFSD8 (major facilitator superfamily domain containing 8)
- NABP1 (nucleic acid binding protein 1)

Weak evidence from PAR-CLIP, PMID 23592263 (21):
- ADPRHL1 (ADP-ribosylhydrolase like 1)
- CDKN1B (cyclin dependent kinase inhibitor 1B)
- CSRP2 (cysteine and glycine rich protein 2)
- ECT2 (epithelial cell transforming 2)
- FRS2 (fibroblast growth factor receptor substrate 2)
- FYRD1 (FYRN and FYRC domains INO80 complex interactor 1)
- IVNS1ABP (influenza virus NS1A binding protein)
- KIF5B (kinesin family member 5B)
- L2HGDH (L-2-hydroxyglutarate dehydrogenase)
- MCFD2 (multiple coagulation factor deficiency 2, ER cargo receptor complex subunit)
- MTCH1 (mitochondrial carrier 1)
- MTFR1 (mitochondrial fission regulator 1)
- MTMR4 (myotubularin related protein 4)
- NSD2 (nuclear receptor binding SET domain protein 2)
- RGL2 (ral guanine nucleotide dissociation stimulator like 2)
- SUCO (SUN domain containing ossification factor)
- TSC22D3 (TSC22 domain family member 3)
- TSEN34 (tRNA splicing endonuclease subunit 34)
- VGLL4 (vestigial like family member 4)
- VPS52 (VPS52 subunit of GARP complex)
- WEE1 (WEE1 G2 checkpoint kinase)

Weak evidence from PAR-CLIP, PMID 24398324 (1):
- HSPA1B (heat shock protein family A (Hsp70) member 1B)

Weak evidence from PAR-CLIP, PMID 26701625 (2):
- NAB2 (NGFI-A binding protein 2)
- SKI (SKI proto-oncogene)

Weak evidence from PAR-CLIP, PMID 27292025 (1):
- SEC23A (SEC23 homolog A, COPII component)
